A compound

[Properties]
- Formula: C21H32O3
- Exact mass: 332.2351
- Mol weight: 332.477

The compound described above: 12alpha-Hydroxy-5beta-pregnane-3,20-dione
KEGG compound C15384

[Cross-references]
- PubChem: 17396381
- ChEBI: 79885
- NIKKAJI: J2.794.297K
